Organism: Homo sapiens

Receptors in cell-cell communication lists:
VSIG8 (V-set and immunoglobulin domain-containing protein 8): listed by Cellinker (via LIANA), NicheNet v2

Ligand: CEACAM20
Protein name: Cell adhesion molecule CEACAM20